Relations of Homo sapiens GLA in KEGG, through Pathway Commons
These relations were computed from reaction records, so a cited paper may support only one of the underlying steps.

GLA catalyses a step that follows the step catalysed by B3GALT4; B4GALNT1; CDIPT; CRLS1; IMPA2; MAN1B1; MAN2A2; SORD; ST3GAL5.
GLA catalyses a step that precedes the step catalysed by AGL; ALG5; B3GALT4; B3GNT5; B4GALNT1; CDIPT; CRLS1; GANAB; GBA3; IMPA2; MAN1B1; MAN2A2; MIOX; MOGS; SORD; ST3GAL5.